The Phospholipid Bilayer Water Pore (WaterP) Family (TC 1.D.157)
============================================================

Transporter Classification Database family. Class 1: Channels/Pores; subclass 1.D: Non-Ribosomally Synthesized Channels.

The Phospholipid Bilayer Water Pore (WaterP) Family Water pores in Planar Lipid Bilayers have been studied at fast and slow rise of transmembrane voltage (Maček Lebar et al. 2021). In this study, planar lipid bilayers were exposed to fast and slow linearly increasing voltage and current signals. The capacitance, breakdown voltage, and rupture time of the lipid bilayers composed of 1-pamitoyl 2-oleoyl phosphatidylcholine (POPC), 1-pamitoyl 2-oleoyl phosphatidylserine (POPS), or a mixture of both lipids in a 1:1 ratio were measured. The changes in the capacitance of the planar lipid bilayer corresponding to water pores, the radius of water pores at membrane rupture, and the fraction of the area that the planar lipid bilayer occupied by water pores were estimated. The fraction of the surface occupied by water pores at the moment of rupture was determined and was in the range of 0.1-1.8% (Maček Lebar et al. 2021).